Curated chemical-gene interactions, Comparative Toxicogenomics Database
Organism: Mus musculus

Interactions in context:
- the compound binds to and results in increased activity of NR1I2 protein (PMID 33049310)
- the compound binds to and results in increased activity of PPARG protein (PMID 33049310)

Compound: devrinol (MeSH C010909)
